The role of FcμR in central deletion and B cell repertoire selection
Functional Roles of the IgM Fc Receptor in the Immune System. Hiromi Kubagawa, et al. Front Immunol. 2019;10:945. PMC6509151, F4

Hypothetical model of the role of FcμR in central deletion and B cell repertoire selection. Top: In the bone marrow, only small populations (~10%) of the newly generated B cells bearing monomeric IgM (Y shape with Igα/Igß, two purple lines carrying green ITAM) on the plasma membrane (PM) are survived by ligand-independent (or tonic) signals through activation of the PI3K-AKT pathway and suppression of the FOXO1-mediated Rag1/2 activity (left). By contrast, ~90% of the newly generated immature B cells have variable binding affinities for autoantigens (green leaf shape) and are subjected to negative selection by receptor editing or apoptosis (right). Autoantigens opsonized with natural pentameric IgM (broom shape) simultaneously bind the corresponding BCR and FcμR (blue tennis racket shape with three conserved Tyr residues in yellow). The resultant cross-linkage of BCR and FcμR on immature autoreactive B cells may inhibit the BCR-mediated PI3K-AKT pathway, resulting in relief of the AKT-mediated suppression of FOXO1 and leading to activation of Rag1/2 and receptor editing, thereby contributing to negative selection or central tolerance. In the absence of FcμR autoantibodies against dsDNA or chromatin are increased. Bottom: In peripheral lymphoid tissues, incompletely edited B cells express IgM BCR with self-reactivity to membrane components (brown triangles) present on ER membranes, but no interaction of monomeric IgM with the corresponding antigens occurs due to its low affinity. When cells receive signals from TLR, a switch from μm to μs exon usage occurs along with the synthesis of J chain during the translocation from ER to the ER Golgi intermediate compartment (ERGIC) or the Golgi and the resultant pentameric IgM is contained inside the vesicles where it binds membrane components via the Fab regions and its Fc portion binds FcμR. This cis engagement of self-antigen/secreted IgM/FcμR within the vesicles prevents further development of such autoreactive B cells, thereby contributing to peripheral tolerance. In the absence of FcμR, Mott cells containing intracellular Ig inclusion bodies are increased.

Text mining of the figure suggests these Homo sapiens genes: FCMR, MICE, FOXO1, RAG1, JCHAIN
